ACK1-GRB2-EGFR complex
Homo sapiens, CORUM

Purification: pull down
Reference: PMID 19815557

Subunits (3):
- GRB2 (growth factor receptor bound protein 2): Growth factor receptor-bound protein 2
- TNK2 (tyrosine kinase non receptor 2): Activated CDC42 kinase 1
- EGFR (epidermal growth factor receptor): Epidermal growth factor receptor
